Organism: Arabidopsis thaliana
EC: 2.6.1.42

Reactions catalysed
L-Isoleucine + Hydrogen Ion => Carbon dioxide + (S)-3-methyl-2-oxopentanoate
L-Leucine + Oxoglutaric acid => L-Glutamic acid + Ketoleucine
L-Valine + Oxoglutaric acid => L-Glutamic acid + α-Ketoisovaleric acid

Function
Converts 2-oxo acids to branched-chain amino acids. Acts on leucine, isoleucine and valine

Enzyme or complex: Branched-chain-amino-acid aminotransferase, cytosolic (Branched-chain-amino-acid aminotransferase 6, BCAT6, UniProt Q9LPM9)